Kinetic measurements of one enzymatic reaction
Homo sapiens: unspecific monooxygenase (EC 1.14.14.1), CYP2C9 (P11712). Source: CYP2C9 and OATP1B1 genetic polymorphisms affect the metabolism and transport of glimepiride and gliclazide (PMID 30030468).
  - forward direction; rate law Michaelis-Menten; recombinant; 37 °C; Km(Gliclazide) 4.87e-06 ± 1.56e-06 M, Vmax/Km(Gliclazide) 0.0615 ± 0.04183 l g^-1 s^-1, concentration(unknown compound) 0.25 mg/ml, concentration(Gliclazide) 1e-06 to 8e-05 M, Vmax 2.622e-07 ± 5.183e-08 mol s^-1 g^-1
  - forward direction; rate law Michaelis-Menten; recombinant; 37 °C; Vmax 1.755e-07 ± 6.767e-08 mol s^-1 g^-1, Vmax/Km(Gliclazide) 0.04367 ± 0.0315 l g^-1 s^-1, concentration(unknown compound) 0.25 mg/ml, concentration(Gliclazide) 1e-06 to 8e-05 M, Km(Gliclazide) 5.18e-06 ± 1.21e-06 M
  - forward direction; rate law Michaelis-Menten; recombinant; 37 °C; concentration(Gliclazide) 1e-06 to 8e-05 M, concentration(unknown compound) 0.25 mg/ml, Vmax/Km(Gliclazide) 0.015 ± 0.0035 l g^-1 s^-1, Km(Gliclazide) 6.57e-06 ± 1.82e-06 M, Vmax 1.035e-07 ± 4.9e-08 mol s^-1 g^-1

Reaction: O2 + Gliclazide + [reduced NADPH-hemoprotein reductase] <-> H2O + [oxidized NADPH-hemoprotein reductase] + Methylhydroxygliclazide (SABIO-RK)